Sites of mutation which can result in activation of the Raf>MEK>ERK pathway
Targeting the RAF/MEK/ERK, PI3K/AKT and P53 pathways in hematopoietic drug resistance. James A. McCubrey, et al. Adv Enzyme Regul. ;47:64-103. PMC2696319, F1

Sites of mutation which can result in activation of the Raf>MEK>ERK pathway. Mutations have been detected in Flt-3, Ras, Kit, Fms, G-CSFR, and at lower frequencies Raf-1 and B-Raf in AML. The BCR-ABL chromosomal translocation is present in virtually all CMLs and some ALLs. These mutations and chromosomal translocations could all result in activation of the Raf>MEK>ERK cascade. A ? is indicated in the connection between Tpl-2 and MEK. This is to indicate that there are other MEK activators besides Raf which can result in MEK activation and may confer sensitivity to MEK inhibitors. Mutations at phosphatase genes could also result in activation of this pathway although they would be predicted to be either tumor suppressor or dominant negative type mutations.

Possible Homo sapiens genes, matched automatically to the figure's text: KIT, LYN, SRC
